A tailoring enzyme of natural product biosynthesis.

Organism: Diffractella curvata
Cluster: zopfiellin, deoxyscytalidin, 5-hydroxy-deoxyscytalidin, deoxyzopfiellin (MIBiG BGC0002224)
Cofactors: a-Ketoglutaric acid, Fe
Auxiliary enzymes: ZopL2/ZopQ (Isochorismatase-like enzyme)
αKG dependent enzyme that catalyzes oxidative ring contraction in the zopfiellin biosynthetic pathway.

Reaction 1: ring contraction. Catalyzes ring contraction of a nine-membered ring to an eight-membered ring.
  CCCCC[C@@H]1CC2=C(C(=O)OC2=O)[C@H](O)[C@H](CCCC)CC2=C1C(=O)OC2=O => CCCCC[C@@H]1CC2=C(C(=O)OC2=O)[C@H](CCCC)CC2=C1C(=O)OC2=O (Ring contraction of 5-hydroxy-deoxyscytalidin to deoxyzopfiellin) [intermediate]
  reaction SMARTS: [#6:1]-[#6:2]-[#6:3]-[#6:4]-[#6:5]\[#6@:6]1-[#6:24]2-[#6:25](-[#8:27]-[#6:28](=[#8:29])-[#6:23]=2-[#6:22]-[#6@@:17](\[#6:18]-[#6:19]-[#6:20]-[#6:21])-[#6@@](\[#8])-[#6:9]2-[#6:10](-[#8:12]-[#6:13](=[#8:14])-[#6:8]=2-[#6:7]-1)=[#8:11])=[#8:26]>>[#6:1]-[#6:2]-[#6:3]-[#6:4]-[#6:5]\[#6@:6]1-[#6:24]2-[#6:25](-[#8:27]-[#6:28](=[#8:29])-[#6:23]=2-[#6:22]-[#6@@:17](\[#6:18]-[#6:19]-[#6:20]-[#6:21])-[#6:9]2-[#6:10](-[#8:12]-[#6:13](=[#8:14])-[#6:8]=2-[#6:7]-1)=[#8:11])=[#8:26]
  evidence: In vitro assay, Knock-out studies; doi:10.1039/d0sc04309e, doi:10.1039/d5ra02147b, doi:10.1021/acs.orglett.0c00340
Reaction 2: hydroxylation. Hydroxylation of nine-membered central ring in preparation of ring contraction
  CCCCC[C@@H]1CC2=C(C[C@H](CCCC)CC3=C1C(=O)OC3=O)C(=O)OC2=O => CCCCC[C@@H]1CC2=C(C(=O)OC2=O)[C@H](O)[C@H](CCCC)CC2=C1C(=O)OC2=O (Hydroxylation of deoxyscytalidin (C5) to 5-hydroxy-deoxyscytalidin) [intermediate]
  reaction SMARTS: [#6:1]-[#6:2]-[#6:3]-[#6:4]-[#6:5]\[#6@:6]1-[#6:18]2-[#6:19](-[#8:21]-[#6:22](=[#8:23])-[#6:17]=2-[#6:16]-[#6@@:11](\[#6:12]-[#6:13]-[#6:14]-[#6:15])-[#6:10]-[#6:9]2-[#6:24](-[#8:26]-[#6:27](=[#8:28])-[#6:8]=2-[#6:7]-1)=[#8:25])=[#8:20]>>[#6:1]-[#6:2]-[#6:3]-[#6:4]-[#6:5]\[#6@:6]1-[#6:18]2-[#6:19](-[#8:21]-[#6:22](=[#8:23])-[#6:17]=2-[#6:16]-[#6@@:11](\[#6:12]-[#6:13]-[#6:14]-[#6:15])-[#6@@:10](\[#8])-[#6:9]2-[#6:24](-[#8:26]-[#6:27](=[#8:28])-[#6:8]=2-[#6:7]-1)=[#8:25])=[#8:20]
  evidence: Heterologous expression, In vitro assay, Knock-out studies; doi:10.1039/d0sc04309e, doi:10.1039/d5ra02147b, doi:10.1021/acs.orglett.0c00340

References: doi:10.1039/d0sc04309e, doi:10.1039/d5ra02147b, doi:10.1021/acs.orglett.0c00340

The enzyme is ZopL9/ZopK, Alpha-ketoglutarate dependent dioxygenase (MITE MITE0000120; uniprot UPI001AFA59BC, genpept QTE75983.1).